# Acvr1c+Acvr2a+Cfc1
Organism: Mus musculus

Ligands in cell-cell communication lists:
- Gdf1 (Embryonic growth/differentiation factor 1): listed by CellChatDB v2, LIANA mouse consensus; NODAL signalling; secreted signaling; KEGG: mmu04350; PMID 17287255
- Gdf3 (Growth/differentiation factor 3): listed by CellChatDB v2, LIANA mouse consensus; NODAL signalling; secreted signaling; KEGG: mmu04350; PMID 17287255
- Nodal (Nodal): listed by CellChatDB v2, LIANA mouse consensus; NODAL signalling; secreted signaling; KEGG: mmu04350; PMID 17287255